Curated chemical-gene interactions, Comparative Toxicogenomics Database
Organism: Pimephales promelas

Effects on cell and tissue processes:
- [cumene hydroperoxide results in increased DNA modification] which results in increased abundance of the compound, in Tissues (PMID 27750016)

Compound: 8-Hydroxy-2'-Deoxyguanosine (MeSH D000080242)
